A KEGG ortholog group

[Pathways]
  Polycomb repressive complex (map03083)

[Functional classification]
  KEGG Orthology (KO) > Brite Hierarchies > Protein families: genetic information processing > Ribosome biogenesis
  Ribosome biogenesis > Eukaryotic type > Pre-60S particles > 5-FMC complex

This ortholog is pre-rRNA-processing protein IPI1.
KEGG ortholog K14827
Symbol: IPI1, TEX10

[Genes in model organisms]
  Homo sapiens (human): TEX10
  Mus musculus (house mouse): Tex10
  Drosophila melanogaster (fruit fly): CG1575
  Caenorhabditis elegans (nematode): Y48A6C.4
  Saccharomyces cerevisiae (budding yeast): IPI1
  Arabidopsis thaliana (thale cress): AT5G06350
  Rattus norvegicus (rat): Tex10
  Danio rerio (zebrafish): tex10
  Schizosaccharomyces pombe (fission yeast): ipi1
  Oryza sativa japonica (Japanese rice): 4336098

[References]
  Galani K et al. Rea1, a dynein-related nuclear AAA-ATPase, is involved in late rRNA processing and nuclear export of 60 S subunits. J Biol Chem 279:55411-8 (2004) doi:10.1074/jbc.M406876200
